Ortholog: inulin endo fructotransferase small subunit
KEGG ortholog K28718
EC: 4.2.2.30
